MNXR204358: reaction in the MetaNetX namespace

Reaction: octadecanoyl-CoA + (S)-carnitine = O-octadecanoyl-(R)-carnitine + CoA
Mass and charge balanced.
Compounds:
- octadecanoyl-CoA (MNXM1104352; chebi:57394), C39H66N7O17P3S, charge -4, SMILES CCCCCCCCCCCCCCCCCC(=O)SCCNC(=O)CCNC(=O)[C@H](O)C(C)(C)COP(=O)([O-])OP(=O)([O-])OC[C@H]1O[C@@H](N2C=NC3=C2N=CN=C3N)[C@H](O)[C@@H]1OP(=O)([O-])[O-]
- (S)-carnitine (MNXM1105736; chebi:11060), C7H15NO3, charge 0, SMILES C[N+](C)(C)C[C@@H](O)CC(=O)[O-]
- O-octadecanoyl-(R)-carnitine (MNXM1104916; chebi:84644), C25H49NO4, charge 0, SMILES CCCCCCCCCCCCCCCCCC(=O)O[C@H](CC(=O)[O-])C[N+](C)(C)C
- CoA (MNXM727276; chebi:57287), C21H32N7O16P3S, charge -4, SMILES CC(C)(COP(=O)([O-])OP(=O)([O-])OC[C@H]1O[C@@H](N2C=NC3=C2N=CN=C3N)[C@H](O)[C@@H]1OP(=O)([O-])[O-])[C@@H](O)C(=O)NCCC(=O)NCCS

The same reaction in each source database:
- VMH C180CPT1: L-Carnitine + Stearoyl-CoA (n-C18:0CoA) => Coenzyme A + stearoylcarnitine
- VMH C180CPT2: Coenzyme A + stearoylcarnitine => L-Carnitine + Stearoyl-CoA (n-C18:0CoA)
- VMH HMR_2819: Coenzyme A + stearoylcarnitine => L-Carnitine + Stearoyl-CoA (n-C18:0CoA)
